Organism: Homo sapiens
Source: UniProt keyword, keyword

Members (31):
ADPGK, ALDOA, ALDOB, ALDOC, BPGM, DHTKD1, ENO1, ENO2, ENO3, ENO4, GAPDH, GAPDHS, GCK, GPI, HK1, HK2, HK3, HKDC1, OGDH, OGDHL, PFKL, PFKM, PFKP, PGAM1, PGAM2, PGAM4, PGK1, PGK2, PKLR, PKM, TPI1

Category: Glycolysis